PP-Dol(-a1)GlcNAc(4-b1)GlcNAc(4-b1)Man[(6-a1)Man](3-a1)Man(2-a1)Man (cpd30299) in ModelSEED biochemistry

Formed in:
- GDP-mannose + PP-Dol(-a1)GlcNAc(4-b1)GlcNAc(4-b1)Man[(6-a1)Man](3-a1)Man <=> GDP + H+ + PP-Dol(-a1)GlcNAc(4-b1)GlcNAc(4-b1)Man[(6-a1)Man](3-a1)Man(2-a1)Man (rxn35293)
Consumed in:
- GDP-mannose + PP-Dol(-a1)GlcNAc(4-b1)GlcNAc(4-b1)Man[(6-a1)Man](3-a1)Man(2-a1)Man <=> GDP + H+ + PP-Dol(-a1)GlcNAc(4-b1)GlcNAc(4-b1)Man[(6-a1)Man](3-a1)Man(2-a1)Man(2-a1)Man (rxn35294)